Abscisic acid glucose ester (cpd14694) in ModelSEED biochemistry

formula C21H30O9, charge 0, mass 426.0; SMILES CC1=CC(=O)CC(C)(C)[C@@]1(O)/C=C/C(C)=C\C(=O)O[C@@H]1O[C@H](CO)[C@@H](O)[C@H](O)[C@H]1O; InChIKey HLVPIMVSSMJFPS-VTEUUMMASA-N

Synonyms: (+)-(S)-ABA-beta-GE; (+)-A-ABA glucose ester; (+)-ABA glucose ester; (+)-S-ABA-beta-GE; (+)-abscisyl beta-D-glucopyranoside; (+)-beta-D-glucopyranosyl abscisate; 1-O-{(2Z,4E)-5-[(1S)-1-hydroxy-2,6,6-trimethyl-4-oxocyclohex-2-en-1-yl]-3-methylpenta-2,4-dienoyl}-beta-D-glucopyranose; ABA glucosyl ester

KEGG C15970; MetaCyc CPD-7727; ChEBI 22151

Formed in:
- UDP-glucose + (-)-ABA <=> UDP + Abscisic acid glucose ester (rxn07406, EC 2.4.1.263)
- (-)-ABA + UDP-GLUCOSE <=> UDP + Abscisic acid glucose ester (rxn24655, EC 2.4.1.263)
Consumed in:
- H2O + Abscisic acid glucose ester => D-Glucose + H+ + (-)-ABA (rxn16569, EC 3.2.1.175)
- H2O + Abscisic acid glucose ester => H+ + beta-D-Glucose + (-)-ABA (rxn16570, EC 3.2.1.175)
- H2O + Abscisic acid glucose ester => H+ + (-)-ABA + alpha-D-Glucose (rxn16571, EC 3.2.1.175)